Dynein-1 complex, variant 8
Organism: Homo sapiens
Complex Portal accession: CPX-26374
Assembly: Heterododecamer

Multi-protein molecular motor. Dynein-1 is one of three major classes of dynein, which share a conserved motor domain that couples ATP hydrolysis with conformational changes to power intracellular retrograde movement of cargoes including vesicles and organelles along microtubules within the cytoplasm. Depletion of DYNC1LI1 present in this complex is thought to reduce dynein-1 binding to spindle assembly checkpoint proteins which ensure correct orientation of sister chromatids needed for the proper segregation during anaphase. Mutations in DYNC1H1 have been implicated in neurological disorders including an axonal form of Charcot-Marie-Tooth disease.

Properties: Roughly around 1.4MDa, Dynein-1 is composed of 12 copies of six different proteins in humans. Dynein-1 is typically composed of three types of light chains (LC) commonly shared between dyneins, and three chains specific to dynein-1, which includes the force-generating motor-domain-containing heavy chains DYNC1H1 with a ring of six ATPases associated with diverse cellular activities (AAA+) modules. The other components arise from a pool of two LC-intermediates, DYNC1LI1/2, four LCs DYNLRB1/2, DYNLL1/2, DYNLT1/3, and two different intermediate chains (ICs), DYNC1I1 and DYNC1I2. The Light ICs serve as a major binding interface for cargo-adaptor proteins, the ICs interact with dynactin (CPX-26352) while the LCs are reported to bind to distinct cargo protein subsets to create diversity in cargo-dynein interactions.

Gene Ontology: microtubule binding (GO:0008017); cytoplasmic dynein complex (GO:0005868); positive regulation of intracellular transport (GO:0032388); positive regulation of mitotic cell cycle spindle assembly checkpoint (GO:0090267); cytoskeletal motor activity (GO:0003774); male germ cell nucleus (GO:0001673)

Components:
- DYNLL1 (Dynein light chain 1, cytoplasmic, UniProt P63167), 2 copies
- DYNLT1 (Dynein light chain Tctex-type 1, UniProt P63172), 2 copies
- DYNC1I2 (Cytoplasmic dynein 1 intermediate chain 2, UniProt Q13409), 2 copies
- DYNC1H1 (Cytoplasmic dynein 1 heavy chain 1, UniProt Q14204), 2 copies
- DYNLRB2 (Dynein light chain roadblock-type 2, UniProt Q8TF09), 2 copies
- DYNC1LI1 (Cytoplasmic dynein 1 light intermediate chain 1, UniProt Q9Y6G9), 2 copies

Disease: CHARCOT-MARIE-TOOTH DISEASE, AXONAL, TYPE 2O [MIM:614228; MONDO:0018993]: An axonal form of Charcot-Marie-Tooth disease, a disorder of the peripheral nervous system, characterized by progressive weakness and atrophy, initially of the peroneal muscles and later of the distal muscles of the arms. Charcot-Marie-Tooth disease is classified in two main groups on the basis of electrophysiologic properties and histopathology: primary peripheral demyelinating neuropathies (designated CMT1 when they are dominantly inherited) and primary peripheral axonal neuropathies (CMT2). Neuropathies of the CMT2 group are characterized by signs of axonal degeneration in the absence of obvious myelin alterations, normal or slightly reduced nerve conduction velocities, and progressive distal muscle weakness and atrophy.
PDB structures: 5OWO, 6F1V
Evidence: biological system reconstruction evidence based on paralogy evidence used in manual assertion (ECO:0005546)
References: PMID 19229290, PMID 36973253, PMID 24986880, PMID 33957056, PMID 30016153, PMID 35006274